Pathway figure: AMPK-activated-p38A pathways in ischemic heart tissue
Paper: Effect of Acupuncture on the p38 Signaling Pathway in Several Nervous System Diseases: A Systematic Review. Tzu-Hsuan Wei, et al. Int J Mol Sci. 2020 Jul;21(13):4693. PMC7370084, F5

Caption: AMPK-activated-p38α pathways in ischemic heart tissue. Arrow: activated; TAK-1: transforming growth factor-β-activated kinase 1; AMPK: 5’ AMP-activated protein kinase; P: phospho-; AMP: adenosine mono-phosphate; ATP: adenosine tri-phosphate; AMP/ATP: AMP/ATP ratio; ACC1: Acetyl-CoA carboxylase 1; Fas signal pathway, Fas and Fas Ligand (FasL) regulate cell death; HMG-CoA reductase: a rate-controlling enzyme of the mevalonate pathway responsible for cholesterol and other isoprenoid biosynthesis.
